RPS8B (SGD:S000000904)
Organism: Saccharomyces cerevisiae S288C
Type: Gene Ontology causal activity model

Annotated activities:
- RPS8B acts in maturation of SSU-rRNA from tricistronic rRNA transcript (SSU-rRNA, 5.8S rRNA, LSU-rRNA) [PMID 16246728]
- RPS8B has structural constituent of ribosome [PMID 18782943]
Other statements:
- RPS8B (part of 90S preribosome) [PMID 12150911]
- RPS8B (part of cytosolic small ribosomal subunit) [PMID 18782943]